GDP-6-deoxy-D-talose (cpd01907) in ModelSEED biochemistry

formula C16H23N5O15P2, charge -2, mass 587.0; SMILES C[C@H]1O[C@H](OP(=O)([O-])OP(=O)([O-])OC[C@H]2O[C@@H](n3cnc4c(=O)[nH]c(N)nc43)[C@H](O)[C@@H]2O)[C@@H](O)[C@@H](O)[C@H]1O; InChIKey LQEBEXMHBLQMDB-UUZHTGJLSA-L

Synonyms: GDP-6-deoxy-alpha-D-talose; GDP-6-deoxy-alpha-D-talose dianion; guanosine 5'-[3-(6-deoxy-alpha-D-talopyranosyl) diphosphate]

KEGG C02977; MetaCyc CPD-354; ChEBI 57638

Consumed in:
- NAD + GDP-6-deoxy-D-talose <=> NADH + H+ + GDP-4-dehydro-D-rhamnose (rxn02437, EC 1.1.1.135)
- NADP + GDP-6-deoxy-D-talose <=> NADPH + H+ + GDP-4-dehydro-D-rhamnose (rxn02439, EC 1.1.1.135)
- GDP-6-deoxy-D-talose + NAD-P-OR-NOP <=> H+ + GDP-4-dehydro-D-rhamnose + NADH-P-OR-NOP (rxn19768, EC 1.1.1.135, 1.1.1.187)